Organism: Staphylococcus epidermidis ATCC 12228
Source: RegPrecise 3
Regulator type: Transcription factor
Regulation mode: repressor
Size: 7 genes in 1 operons
Method: comparative genomics reconstruction; positions are relative to the first gene's start codon

Regulated operons:
Operon lacA-lacB-lacC-lacD-lacF-lacE-lacG
  Site: TGTTTAAATATGTTT at -97 (score 3.7)
  lacA (SE1787): galactose-6-phosphate isomerase LacA subunit
  lacB (SE1786): galactose-6-phosphate isomerase LacB subunit
  lacC (SE1785): tagatose-6-phosphate kinase
  lacD (SE1784): tagatose 1,6-diphosphate aldolase
  lacF (SE1783): PTS system, lactose-specific IIA component
  lacE (SE1782): PTS system, lactose-specific IIBC component
  lacG (SE1781): 6-phospho-beta-galactosidase

Regulon: LacR regulon
Biological process: Lactose utilization
Effector: Galactose-6-phosphate
Regulator family: DeoR
Regulator locus tag: SE1788
Regulog: LacR - Staphylococcaceae
